ACP2, acyl carrier protein 2 (Arabidopsis thaliana)

Lipid-related gene in the LIPID MAPS Proteome Database (LMP009762). Gene ID 841900. UniProt P25701.

Synonyms: acyl carrier protein 2; T22H22.3; T22H22_3
Alternate names: acyl carrier protein 2
Summary: encodes an acyl carrier protein expressed in leaves, roots, and dry seeds. Gene expression is not regulated by light but downregulated by starvation and upregulated by increased level of exogenous sucrose.
Function: Carrier of the growing fatty acid chain in fatty acid biosynthesis.
Induction: By sucrose in the dark. Down-regulated by starvation. {ECO:0000269 PubMed:11788768}.
Ptm: 4'-phosphopantetheine is transferred from CoA to a specific serine of apo-ACP by acpS. This modification is essential for activity because fatty acids are bound in thioester linkage to the sulfhydryl of the prosthetic group (By similarity). {ECO:0000250}.
Similarity: Contains 1 acyl carrier domain. {ECO:0000305}.
Subcellular Location: Plastid, chloroplast.
GO function: ACP phosphopantetheine attachment site binding involved in fatty acid biosynthetic process (IDA)
GO component: chloroplast (IDA)
Domains: Acyl carrier protein (ACP); Acyl carrier protein-like; Phosphopantetheine attachment site